Prostaglandin F synthase 2 (gene AKR1C3, UniProt P52897, BMDBP00995)

Organism: Bos taurus
Type: enzyme
EC: 1.1.1.-, 1.1.1.210, 1.1.1.53, 1.1.1.62, 1.1.1.357, 1.1.1.188, 1.1.1.239, 1.1.1.64
General function: Involved in prostaglandin-F synthase activity
Specific function: Catalyzes the reduction of PGD(2) and PGH(2) to PGF(2 alpha) and a stereoisomer, respectively. It has a broad substrate specificity and reduces also other carbonyl compounds.

Pathways:
Lipid metabolism; Prostaglandin biosynthesis

Associated metabolites:
NADP; NADPH